MNXR150936: N-acetylgalactosamine 4-sulfate 6-O-sulfotransferase

Reaction: adenosine 3',5'-bisphosphate (MNXM1103458) + chondroitin sulfate E (MNXM46609) = 3'-phosphoadenylyl sulfate (MNXM1104555) + Chondroitin 4-sulfate (MNXM736604)
Mass and charge balanced.
Compounds:
- adenosine 3',5'-bisphosphate (MNXM1103458; chebi:58343), C10H11N5O10P2, charge -4, SMILES NC1=NC=NC2=C1N=CN2[C@@H]1O[C@H](COP(=O)([O-])[O-])[C@@H](OP(=O)([O-])[O-])[C@H]1O
- chondroitin sulfate E (MNXM46609; chebi:52562), C14H21NO17S2*2, charge 0, SMILES [*]O[C@@H]1O[C@H](COS(=O)(=O)O)[C@H](OS(=O)(=O)O)[C@H](O[C@@H]2O[C@H](C(=O)O)[C@@H]([*])[C@H](O)[C@H]2O)[C@H]1NC(C)=O
- 3'-phosphoadenylyl sulfate (MNXM1104555; chebi:58339), C10H11N5O13P2S, charge -4, SMILES NC1=NC=NC2=C1N=CN2[C@@H]1O[C@H](COP(=O)([O-])OS(=O)(=O)[O-])[C@@H](OP(=O)([O-])[O-])[C@H]1O
- Chondroitin 4-sulfate (MNXM736604; sabiorkM:5162), C14H21NO14S*2, charge 0, SMILES [*]OC1OC(CO)C(OS(=O)(=O)O)C(OC2OC(C(=O)O)C([*])C(O)C2O)C1NC(C)=O
EC numbers: 2.8.2.33 (N-acetylgalactosamine 4-sulfate 6-O-sulfotransferase)

The same reaction in each source database:
- SABIO-RK 13290: 3'-Phosphoadenylyl sulfate + Chondroitin 4-sulfate = Adenosine 3',5'-bisphosphate + Chondroitin sulfate E
